Kcnc2 (MGI:MGI:96668)
GO-CAM causal activity model. Organism: Mus musculus.

Annotated activities:
- Kcnc2 acts causally upstream of or within action potential [PMID 17761775]